Automatic matches of the figure's words to Homo sapiens gene names (unchecked): IAPP, NLRP3, IL16, BAD, BID, BAX

Caption: Apoptotic pathways induced in beta cells in type 2 diabetes. Islet amyloid polypeptide, glucose and palmitate have been proposed to induce cellular stress through activation of endoplasmic reticulum (ER) stress, oxidative stress or NLRP3 inflammasome activation and IL-1β production. These stresses induce the intrinsic apoptosis pathway through activation of Bcl-2 family molecules. Islet amyloid poly-peptide (IAPP) has also been shown to directly activate the extrinsic apoptosis pathway.
Paper: Linking Metabolic Abnormalities to Apoptotic Pathways in Beta Cells in Type 2 Diabetes. Jibran A. Wali, et al. Cells. 2013 Jun;2(2):266-283. PMC3972679, F2
Pathway figure: Apoptotic pathways induced in beta cells in type 2 diabetes
